Proposed PHA synthesis and degradation pathways forP
Genome features of Pseudomonas putida LS46, a novel polyhydroxyalkanoate producer and its comparison with other P. putida strains. Parveen K Sharma, et al. AMB Express. 2014;4:37-37. PMC4230813, F6

Proposed PHA synthesis and degradation pathways forP. putidaLS46. Metabolic pathways involved carbon metabolism, fatty acid synthesis and degradation, and PHA synthesis are summarized. PHA can be synthesized from glucose, glycerol, or fatty acids via the PHA synthesis pathway.
